MNXR105888: Y+LAT2 Utilized transport

Reaction: L-lysine [side 1] + L-threonine [side 2] + Na(+) [side 2] = L-lysine [side 2] + L-threonine [side 1] + Na(+) [side 1]
Mass and charge balanced. Transport between compartments.

The same reaction in each source database:
- BiGG r1977 (Y+LAT2 Utilized transport): Sodium [cytosol] + L-Threonine [cytosol] + L-Lysine [extracellular] = L-Lysine [cytosol] + Sodium [extracellular] + L-Threonine [extracellular]
- VMH r1977: Sodium [extracellular] + L-threonine [extracellular] + L-lysine [cytosol] => Sodium [cytosol] + L-threonine [cytosol] + L-lysine [extracellular]
